Konduru2020 - Genome-scale metabolic reconstruction and in silico analysis of rice leaf blight pathogen, Xanthomonas oryzae (BioModels MODEL1912100001): D-glutamine and D-glutamate metabolism
Organism: Xanthomonas oryzae
3 reactions and 2 genes.

1. Glutamate racemase, EC 5.1.1.3
   D-Glutamate ⇌ L-Glutamate  (cytosol or cell or cytosol)

2. UDP-N-acetylmuramoyl-L-alanine synthetase, EC 6.3.2.8
   L-Alanine + ATP + UDP-N-acetylmuramate ⇌ ADP + H+ + Phosphate + UDP-N-acetylmuramoyl-L-alanine  (cytosol or cell or cytosol)
   Genes: XOO3825

3. UDP-N-acetylmuramoyl-L-alanyl-D-glutamate synthetase, EC 6.3.2.9
   ATP + D-Glutamate + UDP-N-acetylmuramoyl-L-alanine → ADP + H+ + Phosphate + UDP-N-acetylmuramoyl-L-alanyl-D-glutamate  (cytosol or cell or cytosol)
   Genes: XOO1436